Pertussis
KEGG reference pathway map05133
Class: Human Diseases > Infectious disease: bacterial

Pertussis, also known as whooping cough, is an acute respiratory infectious disease caused by a bacteria called Bordetella Pertussis. The characteristic symptoms are paroxysmal cough, inspiratory wheezing and post-tussive vomiting. Following the inhalation of respiratory secretions from an infected individual, bacteria enter the upper respiratory tract and adhere to epithelial cells. Several adhesion factors have been implicated: the filamentous hemagglutinin (FHA), fimbriae, and pertactin (Prn). Pertussis toxin (Ptx) and adenylate cyclase toxin (ACT) have been identified so far as major protein toxins of B. pertussis. PTX is a hexameric AB5-type exotoxin. Catalytic A subunit catalyzes the ADP-ribosylation of the Gi subunits of the heterotrimeric G protein, then inhibits multiple downstream pathways. ACT is able to penetrate the cytoplasmic membrane of host cells and becomes activated through the cleavage and the binding of calmodulin (CaM). Activated ACT converts ATP to cyclic AMP and subverts cellular signaling pathways.

Interactions and regulation:
Magnesium sulfate is linked to evgS (relation type not given).
evgS activates evgA by phosphorylation.
Nicotinate is linked to evgS (relation type not given).
fimA is linked to Heparin (relation type not given).
fimD activates the complex of ITGA5 + ITGB1.
The complex of ITGA5 + ITGB1 indirectly activates fhaB.
fhaB is linked to Glycolipid (relation type not given).
fhaB activates the complex of ITGAM + ITGB2.
fhaC activates fhaB.
sphB1 activates fhaB.
The complex of hlyD + hlyB + tolC indirectly activates cyaA.
cyaA activates the complex of ITGAM + ITGB2.
ATP is linked to cyaA and RHOA (relation type not given).
cyaA indirectly activates CASP3 and CASP7.
cyaA is linked to 3',5'-Cyclic AMP (relation type not given).
3',5'-Cyclic AMP is linked to P38 and ERK (relation type not given).
P38 activates FOS/JUN by phosphorylation.
ERK activates FOS/JUN by phosphorylation.
RHOA indirectly activates CFL.
cyaC activates cyaA.
Potassium cation is linked to the complex of CASP1 + NLRP3 + PYCARD (relation type not given).
The complex of CASP1 + NLRP3 + PYCARD activates IL1B.
CALM activates cyaA.
brkA indirectly inhibits the complex of C1R + C1S + C1QA/C1QB/C1QG.
The complex of C1R + C1S + C1QA/C1QB/C1QG activates the complex of C4 + C2.
The complex of C4 + C2 indirectly activates C3 and C5.
SERPING1 inhibits the complex of C1R + C1S + C1QA/C1QB/C1QG.
C4BPA/C4BPB inhibits C4.
IRF1 induces expression of IL12A/IL12B.
IRF8 induces expression of IL12A/IL12B.
TLR4 activates the complex of MYD88 + TIRAP and TIRP.
TLR4 indirectly activates ERK and GNAI by phosphorylation.
TIRP activates TRIF.
TRIF indirectly activates IRF3.
GNAI indirectly activates P38, JNK and ERK by phosphorylation.
JNK activates FOS/JUN by phosphorylation.
MYD88 activates the complex of IRAK1 + IRAK4.
The complex of IRAK1 + IRAK4 activates TRAF6.
TRAF6 indirectly activates P38 and JNK by phosphorylation.
TRAF6 indirectly activates NFKB1/RELA.
The complex of ptxA + ptxB + ptxC + ptxD + ptxE indirectly inhibits IL8 and CXCL5_6.
ptxA inhibits GNAI.
NOD1 indirectly activates IL1A/IL1B.
IL1A/IL1B indirectly activates NOS2.

Orthologs on the map:
complement component 1, r subcomponent (C1R, K01330) [EC 3.4.21.41]: human C1R
complement component 1, s subcomponent (C1S, K01331) [EC 3.4.21.42]: human C1S
complement component 2 (C2, K01332) [EC 3.4.21.43]: human C2
caspase 1 (CASP1, K01370) [EC 3.4.22.36]: human CASP1
calmodulin (CALM, K02183): human CALML6, CALML5, CALM1, CALM2, CALM3, CALML3, CALML4; budding yeast CMD1
caspase 3 (CASP3, K02187) [EC 3.4.22.56]: human CASP3
nuclear factor NF-kappa-B p105 subunit (NFKB1, K02580): human NFKB1
tumor necrosis factor superfamily, member 2 (TNF, TNFA, K03156): human TNF
TNF receptor-associated factor 6 (TRAF6, K03175) [EC 2.3.2.27]: human TRAF6
complement C1q subcomponent subunit A (C1QA, K03986): human C1QA
complement C1q subcomponent subunit B (C1QB, K03987): human C1QB
complement C1q subcomponent subunit C (C1QG, K03988): human C1QC
complement component 4 (C4, K03989): human C4B_2, C4A_2, C4A, C4B
complement component 3 (C3, K03990): human C3
complement component 5 (C5, K03994): human C5
C1 inhibitor (SERPING1, C1INH, K04001): human SERPING1
complement component 4 binding protein alpha (C4BPA, K04002): human C4BPA
complement component 4 binding protein beta (C4BPB, K04003): human C4BPB
mitogen-activated protein kinase 1/3 (ERK, MAPK1_3, K04371) [EC 2.7.11.24]: human MAPK1, MAPK3; budding yeast FUS3, KSS1
proto-oncogene protein c-fos (FOS, K04379): human FOS
interleukin 1 alpha (IL1A, K04383): human IL1A
monocyte differentiation antigen CD14 (CD14, K04391): human CD14
caspase 7 (CASP7, K04397) [EC 3.4.22.60]: human CASP7
mitogen-activated protein kinase 8/9/10 (c-Jun N-terminal kinase) (JNK, K04440) [EC 2.7.11.24]: human MAPK8, MAPK9, MAPK10
p38 MAP kinase (P38, K04441) [EC 2.7.11.24]: human MAPK14, MAPK11, MAPK13, MAPK12; budding yeast HOG1
transcription factor AP-1 (JUN, K04448): human JUN
Ras homolog gene family, member A (RHOA, K04513): human RHOA; budding yeast RHO1
interleukin 1 beta (IL1B, K04519): human IL1B
guanine nucleotide-binding protein G(i) subunit alpha (GNAI, K04630): human GNAI1, GNAI2, GNAI3; budding yeast GPA2
myeloid differentiation primary response protein MyD88 (MYD88, K04729): human MYD88
interleukin-1 receptor-associated kinase 1 (IRAK1, K04730) [EC 2.7.11.1]: human IRAK1
interleukin-1 receptor-associated kinase 4 (IRAK4, K04733) [EC 2.7.11.1]: human IRAK4
transcription factor p65 (RELA, K04735): human RELA
lymphocyte antigen 96 (LY96, MD-2, K05400): human LY96
toll-interleukin 1 receptor (TIR) domain-containing adaptor protein (TIRAP, K05403): human TIRAP
interleukin 6 (IL6, K05405): human IL6
interleukin 12A (IL12A, K05406): human IL12A
TRIF-related adaptor molecule (TIRP, TRAM, K05409): human TICAM2
interferon regulatory factor 3 (IRF3, K05411): human IRF3
interleukin 12B (IL12B, K05425): human IL12B
interleukin 23 subunit alpha (IL23A, K05426): human IL23A
interleukin 10 (IL10, CSIF, K05443): human IL10
C-X-C motif chemokine 5/6 (CXCL5_6, SCYB5_6, K05506): human CXCL6, CXCL5
integrin beta 1 (ITGB1, CD29, K05719): human ITGB1
cofilin (CFL, K05765): human CFL1, CFL2; budding yeast COF1
toll-like receptor adapter molecule 1 (TRIF, K05842): human TICAM1
integrin alpha M (ITGAM, CD11b, K06461): human ITGAM
integrin beta 2 (ITGB2, CD18, K06464): human ITGB2
integrin alpha 5 (ITGA5, CD49e, K06484): human ITGA5
hemolysin activation/secretion protein (fhaC, K07326)
major type 1 subunit fimbrin (pilin) (fimA, K07345): E. coli yadN, elfA, ycbU, yraH, fimA
outer membrane usher protein (fimD, fimC, K07347): E. coli htrE, elfC, yehB, yraJ, fimD
cytolysin-activating lysine-acyltransferase (cyaC, hlyC, K07389) [EC 2.3.1.-]
two-component system, NarL family, sensor histidine kinase EvgS (evgS, bvgS, K07679) [EC 2.7.13.3]: E. coli evgS
two-component system, NarL family, response regulator EvgA (evgA, bvgA, K07690): E. coli evgA
nucleotide-binding oligomerization domain-containing protein 1 (NOD1, CARD4, K08727): human NOD1
interferon regulatory factor 1 (IRF1, K09444): human IRF1
interleukin 8 (IL8, CXCL8, K10030): human CXCL8
pulmonary surfactant-associated protein A (SFTPA, K10067): human SFTPA1, SFTPA2
interferon regulatory factor 8 (IRF8, K10155): human IRF8
toll-like receptor 4 (TLR4, CD284, K10160): human TLR4
membrane fusion protein, hemolysin D (hlyD, cyaD, K11003)
ATP-binding cassette, subfamily B, bacterial HlyB/CyaB (hlyB, cyaB, K11004)
pertussis toxin subunit 1 (ptxA, artA, K11023) [EC 2.4.2.-]
pertussis toxin subunit 2 (ptxB, K11024)
pertussis toxin subunit 3 (ptxC, K11025)
pertussis toxin subunit 4 (ptxD, K11026)
pertussis toxin subunit 5 (ptxE, K11027)
outer membrane protein (tolC, bepC, K12340): E. coli tolC
pertactin (prn, K12681)
serum resistance protein (brkA, K12683)
autotransporter serine protease (sphB1, nalP, K12688) [EC 3.4.21.-]
apoptosis-associated speck-like protein containing a CARD (PYCARD, ASC, K12799): human PYCARD
NACHT, LRR and PYD domains-containing protein 3 (NLRP3, PYPAF1, K12800): human NLRP3
lipid IVA palmitoyltransferase (pagP, crcA, K12973) [EC 2.3.1.251]: E. coli pagP
nitric-oxide synthase, inducible (NOS2, K13241) [EC 1.14.13.39]: human NOS2
filamentous hemagglutinin (fhaB, K15125)
type III secretion system cytotoxic effector protein (bteA, K15126)
bifunctional hemolysin/adenylate cyclase (cyaA, K22944) [EC 4.6.1.1]

Compounds:
ATP (C00002)
Calcium cation (C00076)
Potassium cation (C00238)
Nicotinate (C00253)
Lipopolysaccharide (C00338)
Heparin (C00374)
3',5'-Cyclic AMP (C00575)
Glycolipid (C05005)
Magnesium sulfate (C12505)
Lipooligosaccharide (C19596)

Modules:
Pertussis pathogenicity signature, pertussis toxin (M00574)
Pertussis pathogenicity signature, T1SS (M00575)

Diseases:
Pertussis (H00319)

Related pathways:
Two-component system (map02020)
Bacterial secretion system (map03070)
MAPK signaling pathway (map04010)
Apoptosis (map04210)
Complement and coagulation cascades (map04610)
Toll-like receptor signaling pathway (map04620)

References:
de Gouw D et al. Pertussis: a matter of immune modulation. FEMS Microbiol Rev 35:441-74 (2011) doi:10.1111/j.1574-6976.2010.00257.x
Carbonetti NH. Pertussis toxin and adenylate cyclase toxin: key virulence factors of Bordetella pertussis and cell biology tools. Future Microbiol 5:455-69 (2010) doi:10.2217/fmb.09.133
van den Berg BM et al. Activation of complement receptor 3 on human monocytes by cross-linking of very-late antigen-5 is mediated via protein tyrosine kinases. Immunology 98:197-202 (1999) doi:10.1046/j.1365-2567.1999.00871.x
Mazar J and Cotter PA. Topology and maturation of filamentous haemagglutinin suggest a new model for two-partner secretion. Mol Microbiol 62:641-54 (2006) doi:10.1111/j.1365-2958.2006.05392.x
Hewlett EL et al. Macrophage cytotoxicity produced by adenylate cyclase toxin from Bordetella pertussis: more than just making cyclic AMP! Mol Microbiol 59:447-59 (2006) doi:10.1111/j.1365-2958.2005.04958.x
Dunne A et al. Inflammasome activation by adenylate cyclase toxin directs Th17 responses and protection against Bordetella pertussis. J Immunol 185:1711-9 (2010) doi:10.4049/jimmunol.1000105
Hickey FB et al. Adenylate cycalse toxin of Bordetella pertussis inhibits TLR-induced IRF-1 and IRF-8 activation and IL-12 production and enhances IL-10 through MAPK activation in dendritic cells. J Leukoc Biol 84:234-43 (2008) doi:10.1189/jlb.0208113
Spensieri F et al. Bordetella pertussis inhibition of interleukin-12 (IL-12) p70 in human monocyte-derived dendritic cells blocks IL-12 p35 through adenylate cyclase toxin-dependent cyclic AMP induction. Infect Immun 74:2831-8 (2006) doi:10.1128/IAI.74.5.2831-2838.2006
Fiser R et al. Third activity of Bordetella adenylate cyclase (AC) toxin-hemolysin. Membrane translocation of AC domain polypeptide promotes calcium influx into CD11b+ monocytes independently of the catalytic and hemolytic activities. J Biol Chem 282:2808-20 (2007) doi:10.1074/jbc.M609979200
Wang ZY et al. Induction of dendritic cell maturation by pertussis toxin and its B subunit differentially initiate Toll-like receptor 4-dependent signal transduction pathways. Exp Hematol 34:1115-24 (2006) doi:10.1016/j.exphem.2006.04.025
Fan H et al. Toll-like receptor 4 coupled GI protein signaling pathways regulate extracellular signal-regulated kinase phosphorylation and AP-1 activation independent of NFkappaB activation. Shock 22:57-62 (2004) doi:10.1097/01.shk.0000129759.58490.d6
Lee MS and Kim YJ. Signaling pathways downstream of pattern-recognition receptors and their cross talk. Annu Rev Biochem 76:447-80 (2007) doi:10.1146/annurev.biochem.76.060605.122847
Kawai T and Akira S. The role of pattern-recognition receptors in innate immunity: update on Toll-like receptors. Nat Immunol 11:373-84 (2010) doi:10.1038/ni.1863
Ferlito M et al. Implication of Galpha i proteins and Src tyrosine kinases in endotoxin-induced signal transduction events and mediator production. J Endotoxin Res 8:427-35 (2002)
Han HJ et al. Differential expression of type III effector BteA protein due to IS481 insertion in Bordetella pertussis. PLoS One 6:e17797 (2011) doi:10.1371/journal.pone.0017797
Beier D and Gross R. Regulation of bacterial virulence by two-component systems. Curr Opin Microbiol 9:143-52 (2006) doi:10.1016/j.mib.2006.01.005
Cotter PA and Jones AM. Phosphorelay control of virulence gene expression in Bordetella. Trends Microbiol 11:367-73 (2003) doi:10.1016/S0966-842X(03)00156-2
PubMed ids linked to this entry: 10540218, 12701623, 12915094, 15201703, 16390441, 16481212, 16622221, 16863919, 16999837, 17148436, 17328678, 18401006, 20210554, 20404851, 20610650, 21204863, 21423776
